CAND2: innate immunity interactions
Curated in InnateDB. Organism: Homo sapiens.

- GRK5 physically associates with CAND2 (physical association). pull down, epithelial cell, breast adenocarcinoma cell line, PMID 22952844